MNXR154029: 4-methyl-3-oxo-hexanoyl-ACP NADP oxidoreductase

Reaction: 4-methyl-3-hydroxy-hexanoyl-ACP (MNXM1091962) + NADP(+) (MNXM5) = 4-methyl-3-oxo-hexanoyl-ACP (MNXM1091964) + NADPH (MNXM738702)
Not balanced or not checked.
Compounds:
- 4-methyl-3-hydroxy-hexanoyl-ACP (MNXM1091962; biggM:4m3hhexACP)
- NADP(+) (MNXM5; chebi:58349), C21H25N7O17P3, charge -3, SMILES NC(=O)C1=CC=C[N+]([C@@H]2O[C@H](COP(=O)([O-])OP(=O)([O-])OC[C@H]3O[C@@H](N4C=NC5=C4N=CN=C5N)[C@H](OP(=O)([O-])[O-])[C@@H]3O)[C@@H](O)[C@H]2O)=C1
- 4-methyl-3-oxo-hexanoyl-ACP (MNXM1091964; biggM:4m3ohexACP)
- NADPH (MNXM738702; chebi:57783), C21H26N7O17P3, charge -4, SMILES NC(=O)C1=CN([C@@H]2O[C@H](COP(=O)([O-])OP(=O)([O-])OC[C@H]3O[C@@H](N4C=NC5=C4N=CN=C5N)[C@H](OP(=O)([O-])[O-])[C@@H]3O)[C@@H](O)[C@H]2O)C=CC1

The same reaction in each source database:
- BiGG 4M3OXHA (4-methyl-3-oxo-hexanoyl-ACP NADP oxidoreductase): Nicotinamide adenine dinucleotide phosphate + 4-methyl-3-hydroxy-hexanoyl-ACP = H+ + Nicotinamide adenine dinucleotide phosphate - reduced + 4-methyl-3-oxo-hexanoyl-ACP
